MNXR175610: nonspecific nucleoside phosphotransferase

Reaction: Deoxy-Ribonucleoside-Monophosphates + Nucleosides = Deoxy-Ribonucleosides + Nucleotides
Not balanced or not checked.
Compounds:
- Deoxy-Ribonucleoside-Monophosphates (MNXM507649; seedM:cpd26940), C5H8O6P*, charge -2, SMILES [*][C@H]1C[C@H](O)[C@@H](COP(=O)([O-])[O-])O1
- Nucleosides (MNXM96970; seedM:cpd27688), C5H8O3*2, charge 0, SMILES [*][C@@H]1[C@H](O)[C@@H](CO)O[C@H]1[*]
- Deoxy-Ribonucleosides (MNXM507651; seedM:cpd26942), C5H9O3*, charge 0, SMILES [*][C@H]1C[C@H](O)[C@@H](CO)O1
- Nucleotides (MNXM735414; seedM:cpd27689), C5H6O3*4, charge 0, SMILES [*]OC[C@H]1O[C@@H]([*])[C@H]([*])[C@@H]1O[*]
EC numbers: 2.7.1.77 (nucleoside phosphotransferase)

The same reaction in each source database:
- ModelSEED rxn20464 (nonspecific nucleoside phosphotransferase; NUCLEOSIDE-PHOSPHOTRANSFERASE-RXN.c; nucleoside phosphotransferase; nucleotide:3'-deoxynucleoside 5'-phosphotransferase; nucleotide:nucleoside 5'-phosphotransferase): Deoxy-Ribonucleosides + Nucleotides = Deoxy-Ribonucleoside-Monophosphates + Nucleosides
